Organisms with evidence: Escherichia coli str. K-12 substr. MG1655, Metallosphaera sedula, Chloroflexus aurantiacus, Ureibacillus massiliensis, Candida albicans SC5314, Sulfurisphaera tokodaii, Cereibacter sphaeroides, Haloarcula marismortui, Homo sapiens, Rattus norvegicus, Acidianus brierleyi, Propionibacterium freudenreichii subsp. shermanii, Methylorubrum extorquens AM1, Rhodobacter capsulatus, Arabidopsis thaliana, Mycobacterium tuberculosis H37Rv, Flaveria bidentis, Methanothermobacter thermautotrophicus str. Delta H, Zea mays, Parasynechococcus marenigrum WH 8102
Source: MetaCyc
The source copy stores no step order; order and directions below are inferred from shared metabolites.

Reaction steps:
1. 3-oxopropanoate + NADPH + H+ => 3-hydroxypropanoate + NADP+ (EC 1.1.1.298)
   enzyme: malonic semialdehyde reductase [Escherichia coli], encoded by rutE (b1008)
   enzyme: malonic semialdehyde reductase [Escherichia coli], encoded by ydfG (b1539); located in cytosol
   enzyme: malonate semialdehyde reductase [Metallosphaera sedula], encoded by Msed_1993 (A4YI81)
   enzyme: 3-hydroxypropionate:NADP+ oxidoreductase [Chloroflexus aurantiacus], encoded by mcr (A9WIU3)
   enzyme: malonic semialdehyde reductase [Ureibacillus massiliensis], encoded by pydE (A0A0A3J5T1)
   follows step 12
2. 3-hydroxypropanoate + ATP + coenzyme A => 3-hydroxypropanoyl-CoA + AMP + diphosphate (EC 6.2.1.36)
   enzyme: 3-hydroxypropionyl-CoA synthetase [Metallosphaera sedula], encoded by Msed_1456
   enzyme: 3-hydroxypropionate:CoA ligase, gene not recorded (protein propionyl-CoA synthase subunit)
   enzyme: 3-hydroxypropionate:CoA ligase [Chloroflexus aurantiacus], encoded by pcs (Q8VRG6)
3. 3-hydroxypropanoyl-CoA <=> acryloyl-CoA + H2O (EC 4.2.1.116)
   enzyme: 3-hydroxypropionyl-CoA dehydratase, gene not recorded (protein propionyl-CoA synthase subunit)
   enzyme: D-specific acryloyl-CoA hydratase [Candida albicans SC5314], encoded by FOX2 (A0A1D8PJ13); located in peroxisome
   enzyme: 3-hydroxypropionyl-CoA dehydratase [Metallosphaera sedula], encoded by Msed_2001
   enzyme: 3-hydroxypropionyl-CoA dehydratase [Chloroflexus aurantiacus], encoded by pcs (Q8VRG6)
4. acryloyl-CoA + NADPH + H+ => propanoyl-CoA + NADP+ (EC 1.3.1.84)
   enzyme: acrylyl-CoA reductase, gene not recorded (protein propionyl-CoA synthase subunit)
   enzyme: acrylyl-CoA reductase [Sulfolobus tokodaii], encoded by acr (STK_04800); cofactors: Zn2+
   enzyme: acrylyl-CoA reductase [Escherichia coli], encoded by yhdH (b3253); located in cytosol
   enzyme: acrylyl-CoA reductase [Chloroflexus aurantiacus], encoded by pcs (Q8VRG6)
5. ATP + propanoyl-CoA + hydrogencarbonate <=> H+ + (S)-methylmalonyl-CoA + phosphate + ADP (EC 6.4.1.3)
   enzyme: propionyl CoA carboxylase [Metallosphaera sedula], encoded by Msed_1375 (A4YGI1) + Msed_0148 (A4YD23) + Msed_0147 (A4YD22); cofactors: biotin; inhibited by coenzyme A, succinyl-CoA, malonyl-CoA
   enzyme: propionyl-CoA carboxylase [Cereibacter sphaeroides], encoded by pccA (Q3J4D9) + pccB (RHOS4_07730)
   enzyme: propionyl-CoA carboxylase [Haloarcula marismortui], encoded by pccB (Q5UWC0)
   enzyme: propionyl-CoA carboxylase [Chloroflexus aurantiacus], encoded by Caur_3435 (A9WKJ2) + Caur_2034 (A9WEI4)
   enzyme: propionyl-CoA carboxylase [Homo sapiens], encoded by PCCA (P05165); located in mitochondrion
   enzyme: propionyl-CoA carboxylase [Rattus norvegicus], encoded by Pcca (P14882) + Pccb (P07633); cofactors: biotin
   enzyme: propionyl-CoA carboxylase, gene not recorded; inhibited by K+, Na+
   enzyme: propionyl CoA carboxylase [Acidianus brierleyi], encoded by accB (Q877I4) + accC (Q877I5) + pccB (Q877I3); cofactors: biotin
   enzyme: propionyl-CoA carboxylase [Homo sapiens], encoded by PCCB (Q96CX0); located in cytoplasm, mitochondrion
6. (S)-methylmalonyl-CoA <=> (R)-methylmalonyl-CoA (EC 5.1.99.1)
   enzyme: methylmalonyl-CoA epimerase [Chloroflexus aurantiacus], encoded by mcee (A9WGS0)
   enzyme: DL-methylmalonyl-CoA racemase, gene not recorded (protein methylmalonyl-CoA racemase subunit); activated by Co2+, Fe2+, succinyl-CoA (allosteric), Mn2+; inhibited by EDTA, acetyl-CoA, coenzyme A, Cd2+, Cu2+, glutaryl-CoA, malonyl-CoA, Zn2+, octanoyl-CoA, propanoyl-CoA, butanoyl-CoA
   enzyme: methylmalonyl-CoA epimerase [Cereibacter sphaeroides], encoded by epi (B8XVS7); cofactors: Co2+
   enzyme: methylmalonyl-CoA epimerase [Homo sapiens], encoded by MCEE (Q96PE7)
   enzyme: methylmalonyl CoA epimerase [Propionibacterium freudenreichii], encoded by GI:18042134 (Q8VQN0); cofactors: Co2+
   enzyme: methylmalonyl-CoA epimerase [Metallosphaera sedula], encoded by Msed_0639 (A4YEG2); cofactors: Mg2+, Ni2+, Co2+
   enzyme: methylmalonyl-CoA epimerase, gene not recorded
7. (R)-methylmalonyl-CoA <=> succinyl-CoA (EC 5.4.99.2)
   enzyme: methylmalonyl-CoA mutase [Propionibacterium freudenreichii], encoded by mutA (P11652) + mutB (P11653); cofactors: adenosylcobalamin
   enzyme: methylmalonyl-CoA mutase [Chloroflexus aurantiacus], encoded by Caur_2509 (A9WI24) + Caur_2508 (A9WI23)
   enzyme: methylmalonyl-CoA mutase [Metallosphaera sedula], encoded by Msed_0638 (A4YEG1) + Msed_2055 (A4YIE3); cofactors: adenosylcobalamin
   enzyme: methylmalonyl-CoA mutase [Homo sapiens], encoded by MUT (P22033); cofactors: adenosylcobalamin; located in mitochondrion
   enzyme: methylmalonyl-CoA mutase [Cereibacter sphaeroides], encoded by mcmA (RHOS4_07790)
   enzyme: methylmalonyl-CoA mutase, gene not recorded (protein methylmalonyl-CoA mutase subunit); cofactors: adenosylcobalamin
   enzyme: methylmalonyl-CoA mutase, gene not recorded
   enzyme: methylmalonyl-CoA mutase [Escherichia coli], encoded by scpA (b2917); cofactors: adenosylcobalamin; inhibited by Mn2+, Zn2+; located in cytosol
8. succinyl-CoA + (S)-malate <=> succinate + (S)-malyl-CoA (EC 2.8.3.22)
   enzyme: succinyl CoA:L-malate CoA transferase [Chloroflexus aurantiacus], encoded by smtA (Caur_0179) + smtB (Caur_0178)
9. (S)-malyl-CoA <=> glyoxylate + acetyl-CoA (EC 4.1.3.24)
   enzyme: malyl coenzyme A lyase [Methylobacterium extorquens], encoded by mclA (P71503); activated by Mg2+ (allosteric); inhibited by (R)-malyl-CoA
   enzyme: L-malyl CoA lyase [Chloroflexus aurantiacus], encoded by mclA (Caur_0174); activated by Mg2+ (allosteric)
   enzyme: (S)-malyl-CoA lyase, gene not recorded (protein L-malyl-CoA/beta-methylmalyl-CoA lyase monomer)
   enzyme: malyl-CoA synthase [Haloarcula marismortui], encoded by ms (rrnAC1965); cofactors: Mg2+
   enzyme: (S)-malyl-CoA lyase [Haloarcula marismortui], encoded by mcl (rrnAC0690); cofactors: Mn2+
   enzyme: malyl-CoA lyase [Rhodobacter capsulatus], encoded by mcl1 (B6E2X2); activated by Mn2+ (allosteric)
   enzyme: malyl coenzyme A lyase [Cereibacter sphaeroides], encoded by mcl1
10. a [biotin carboxyl-carrier-protein dimer]-N6-biotinyl-L-lysine + hydrogencarbonate + ATP => phosphate + a [carboxyl-carrier protein dimer]-N6-carboxybiotinyl-L-lysine + ADP + H+ (EC 6.3.4.14)
   enzyme: biotin carboxylase [Arabidopsis thaliana], encoded by CAC2 (At5g35360)
   enzyme: biotin carboxylase [Homo sapiens], encoded by ACC1 (Q13085); located in cytoskeleton, cytosol, mitochondrion, cytoplasm, nucleolus
   enzyme: biotin carboxylase [Homo sapiens], encoded by ACC2 (O00763); located in membrane, mitochondrion, nucleus, cytoplasm
   enzyme: biotin carboxylase [Chloroflexus aurantiacus], encoded by accC (A9W9X0)
   enzyme: biotin carboxylase [Escherichia coli], encoded by accC (b3256); inhibited by phosphonoacetate (competitive), phosphonoacetate (noncompetitive), biotin (noncompetitive); located in cytosol
   enzyme: biotin carboxylase [Acidianus brierleyi], encoded by accB (Q877I4) + accC (Q877I5) + pccB (Q877I3)
   enzyme: biotin carboxylase [Metallosphaera sedula], encoded by Msed_1375 (A4YGI1) + Msed_0148 (A4YD23) + Msed_0147 (A4YD22)
   follows step 11
11. acetyl-CoA + a [carboxyl-carrier protein dimer]-N6-carboxybiotinyl-L-lysine => malonyl-CoA + a [biotin carboxyl-carrier-protein dimer]-N6-biotinyl-L-lysine (EC 2.1.3.15)
   enzyme: acetyl-CoA carboxylase [Arabidopsis thaliana], encoded by ACCD (AtCg00500) + CAC3 (At2g38040); located in chloroplast
   enzyme: biotin carboxylase [Homo sapiens], encoded by ACC2 (O00763); located in membrane, mitochondrion, nucleus, cytoplasm
   enzyme: acetyl/propionyl-coa carboxylase alpha chain [Mycobacterium tuberculosis], encoded by accD6 (Rv2247) + accA3 (Rv3285)
   enzyme: acetyl-CoA carboxyltransferase [Chloroflexus aurantiacus], encoded by accD (Caur_1648) + accA (A9WBQ8)
   enzyme: acetyl-CoA carboxylase [Homo sapiens], encoded by ACC1 (Q13085); located in cytoskeleton, cytosol, mitochondrion, cytoplasm, nucleolus
   enzyme: acetyl CoA carboxytransferase [Acidianus brierleyi], encoded by accB (Q877I4) + accC (Q877I5) + pccB (Q877I3); activated by Mg2+ (allosteric); inhibited by (R)-methylmalonyl-CoA, succinyl-CoA, coenzyme A, malonyl-CoA
   enzyme: acetyl-CoA carboxyltransferase [Escherichia coli], encoded by accA (b0185) + accD (b2316); inhibited by dethiobiotin (noncompetitive), an acyl-[acyl-carrier protein], moiramide B (competitive), a pyrrolidine dione; located in cytosol
   enzyme: acetyl-CoA carboxytransferase [Metallosphaera sedula], encoded by Msed_1375 (A4YGI1) + Msed_0148 (A4YD23) + Msed_0147 (A4YD22)
   follows step 9
12. malonyl-CoA + NADPH + H+ <=> 3-oxopropanoate + coenzyme A + NADP+ (EC 1.2.1.75)
   enzyme: malonyl-CoA reductase [Sulfolobus tokodaii], encoded by mcr (STK_21710); activated by Mg2+ (allosteric), dithioerythritol (allosteric); inhibited by iodoacetamide
   enzyme: malonate semialdehyde:NADP+ oxidoreductase (malonate semialdehyde-forming) [Chloroflexus aurantiacus], encoded by mcr (A9WIU3); activated by Ca2+ (allosteric), Fe2+ (allosteric), Mg2+ (allosteric)
   enzyme: malonyl-coenzyme A reductase [Metallosphaera sedula], encoded by Msed_0709
13. hydrogencarbonate + H+ <=> CO2 + H2O (EC 4.2.1.1)
   enzyme: β-carbonic anhydrase [Flaveria bidentis], encoded by CA3 (Q84Y09); cofactors: Zn2+
   enzyme: carbonic anhydrase [Methanothermobacter thermautotrophicus], encoded by cab (Q50565); cofactors: Zn2+
   enzyme: carbonic anhydrase [Escherichia coli], encoded by can (b0126); cofactors: Zn2+; located in cytosol
   enzyme: carbonate dehydratase [Arabidopsis thaliana], encoded by CA1 (At3g01500); located in chloroplast
   enzyme: carbonic anhydrase [Homo sapiens], encoded by CA1 (P00915); located in extracellular space, cytoplasm
   enzyme: carbonic anhydrase [Escherichia coli], encoded by cynT (b0339); cofactors: Zn2+; inhibited by acetazolamide, cyanate; located in cytosol
   enzyme: carbonate dehydratase [Zea mays], encoded by CA2
   enzyme: carbonate dehydratase [Parasynechococcus marenigrum WH 8102], encoded by ndhA (SYNW2274), ndhB (SYNW1873), ndhC (SYNW0207), ndhE (Q7U405), ndhH (SYNW2299), ndhI (SYNW2273), ndhJ (SYNW0209), ndhK (SYNW0208), ndhL (SYNW1521), ndhM (SYNW2258), ndhN (SYNW2066); located in thylakoid membrane
   enzyme: carbonate dehydratase [Parasynechococcus marenigrum WH 8102], encoded by ndhG (Q7U404); located in inner membrane (sensu Gram-negative Bacteria)
   enzyme: carbonate dehydratase [Parasynechococcus marenigrum WH 8102], encoded by ndhO (SYNW2219); located in thylakoid membrane, inner membrane (sensu Gram-negative Bacteria)
   enzyme: carbonate dehydratase [Parasynechococcus marenigrum WH 8102], encoded by ndhD4 (Q7U5J4), ndhF4 (Q7U5J3); located in membrane
   enzyme: carbonate dehydratase [Parasynechococcus marenigrum WH 8102], encoded by cupB (Q7U5J5)

Genes (76): rutE, ydfG, Msed_1993, mcr, pydE, Msed_1456, pcs, FOX2, Msed_2001, acr, yhdH, Msed_1375, Msed_0148, Msed_0147, pccA, pccB, Caur_3435, Caur_2034, PCCA, Pcca, Pccb, accB, accC, PCCB, mcee, epi, MCEE, GI:18042134, Msed_0639, mutA, mutB, Caur_2509, Caur_2508, Msed_0638, Msed_2055, MUT, mcmA, scpA, smtA, smtB, mclA, ms, mcl, mcl1, CAC2, ACC1, ACC2, ACCD, CAC3, accD6, accA3, accD, accA, Msed_0709, CA3, cab, can, CA1, cynT, CA2, ndhA, ndhB, ndhC, ndhE, ndhG, ndhH, ndhI, ndhJ, ndhK, ndhL, ndhM, ndhN, ndhO, ndhD4, ndhF4, cupB

Pathway name: 3-hydroxypropanoate cycle

Identifier: PWY-5743
Synonyms: 3-hydroxypropanoate cycle,3-hydroxypropionate/malyl-CoA cycle,3-hydroxypropionate cycle
Pathway class: Autotrophic CO2 Fixation
Part of: superpathway of the 3-hydroxypropanoate cycle
Expected taxonomic range: Chloroflexi
